GFM1: innate immunity interactions
Curated in InnateDB. Organism: Homo sapiens.

- ADRB2 physically associates with GFM1 (physical association). coimmunoprecipitation, epithelial cell, embryonic kidney cell line, PMID 23798571